# CYCS (cytochrome c, somatic)

Organism: Homo sapiens
Source: PhosphoSitePlus regulatory sites

Modified sites with a known effect (5):
- K8 acetylation: MGDVEKGkKIFIMKC | domain Cytochrom_C | function: molecular association, regulation; protein conformation | note: loss of positive potential at the surface areas around the mutated residue, thermal stability of Cc species is slightly changed, local structural changes, and increased binding afinity for the Cc1-Cc complex for the K8 mutants | PMID 34455704
- Y47 phosphorylation: KTGQAPGySYTAANK | domain Cytochrom_C | function: enzymatic activity, inhibited | process: apoptosis, inhibited | note: inhibits cytochrome c oxidase activity | PMID 32781572
- Y49 phosphorylation: GQAPGYSyTAANKNK | domain Cytochrom_C | function: molecular association, regulation; protein conformation; enzymatic activity, induced | process: apoptosis, inhibited | protein binding: COX4I1 (disrupted) | note: donate electrons to complex IV | PMID 21706253; 28348229
- K54 acetylation: YSYTAANkNKGIIWG | domain Cytochrom_C | function: molecular association, regulation; enzymatic activity, inhibited; protein conformation | process: apoptosis, inhibited | note: reduced cytochrome c oxidase and caspase 3 activity, reduced cardiolipin peroxidase activity, reduced oxygen consumption with acetylmimetic Cytc as compared to WT, increased ROS scavenging ; loss of positive potential at the surface areas around the mutated residue, thermal stability of Cc species is slightly changed, local structural changes, and increased binding afinity for the Cc1-Cc complex for the K8 mutants | PMID 33916826; 34455704
- Y98 phosphorylation: ERADLIAyLKKATNE | domain Cytochrom_C | function: protein degradation; molecular association, regulation; enzymatic activity, induced | process: apoptosis, inhibited | protein binding: COX1 (induced); HIGD1A (disrupted) | note: regulates electron donating rate of CYCS, induces activity of COX1, decreases ROS production inducing neuronal survival under ischemia damage | PMID 21706253; 30018060

Protein type: Apoptosis; Mitochondrial; Oxidoreductase; PHOSPHATASE; Protein phosphatase, Ser/Thr (non-receptor)
UniProt: P99999
